RHEA:75783: ADP(in) = ADP(out)

Left side:
- ADP [ADP(3−)] (inside): CHEBI:456216; formula C10H12N5O10P2, charge -3; SMILES Nc1ncnc2c1ncn2[C@@H]1O[C@H](COP(=O)([O-])OP(=O)([O-])[O-])[C@@H](O)[C@H]1O
Right side:
- ADP [ADP(3−)] (outside): CHEBI:456216; formula C10H12N5O10P2, charge -3; SMILES Nc1ncnc2c1ncn2[C@@H]1O[C@H](COP(=O)([O-])OP(=O)([O-])[O-])[C@@H](O)[C@H]1O
Reaction SMILES (left to right): NC1=NC=NC2=C1N=CN2[C@@H]1O[C@H](COP(=O)([O-])OP(=O)([O-])[O-])[C@@H](O)[C@H]1O>>NC1=NC=NC2=C1N=CN2[C@@H]1O[C@H](COP(=O)([O-])OP(=O)([O-])[O-])[C@@H](O)[C@H]1O
Status: approved, transport across a membrane, chemically balanced.

Enzymes curated in Swiss-Prot (3 proteins, 3 organisms):
- Homo sapiens (Human): SLC17A9, Voltage-gated purine nucleotide uniporter SLC17A9 (Q9BYT1; experimental; PMID:18375752, PMID:23467297)
- Mus musculus (Mouse): Slc17a9, Voltage-gated purine nucleotide uniporter SLC17A9 (Q8VCL5; by similarity)
- Rattus norvegicus (Rat): Slc17a9, Voltage-gated purine nucleotide uniporter SLC17A9 (P0DX21; by similarity)

Literature: PMID:18375752
